MNXR185656: reaction in the MetaNetX namespace

Reaction: RNA-Ligase-L-lysine-adenylate + 2 H(+) + p-his-tRNAS = BCCP-monomers + App-his-tRNAs
Mass and charge balanced.
Compounds:
- RNA-Ligase-L-lysine-adenylate (MNXM1091410; seedM:cpd36531), C16H24N7O7P*2, charge 0, SMILES [*][NH2+][C@@H](CCCCNP(=O)([O-])OC[C@H]1O[C@@H](N2C=NC3=C(N)N=CN=C32)[C@H](O)[C@@H]1O)C([*])=O
- H(+) (MNXM1; mnx:PROTON), H, charge 1, SMILES [H+]
- p-his-tRNAS (MNXM727581; seedM:cpd28526), C5H7O10P2*2, charge -3, SMILES [*]OP(=O)([O-])O[C@H]1[C@@H](O)[C@H]([*])O[C@@H]1COP(=O)([O-])[O-]
- BCCP-monomers (MNXM16230; seedM:cpd22422), C6H14N2O*2, charge 2, SMILES [*][NH2+][C@@H](CCCC[NH3+])C([*])=O
- App-his-tRNAs (MNXM726501; seedM:cpd22385), C15H19N5O16P3*2, charge -3, SMILES [*]OP(=O)([O-])O[C@H]1[C@@H](O)[C@H]([*])O[C@@H]1COP(=O)([O-])OP(=O)([O-])OC[C@H]1O[C@@H](N2C=NC3=C(N)N=CN=C32)[C@H](O)[C@@H]1O

The same reaction in each source database:
- ModelSEED rxn44309: 2 H+ + p-his-tRNAS + RNA-Ligase-L-lysine-adenylate = App-his-tRNAs + BCCP-monomers
